Complex: CCM complex
Organism: Mus musculus
Complex Portal accession: CPX-4621
Also called: Cerebral cavernous malformations complex

Forms a signalling platform, responsible for maintaining integrity of endothelial permeability. Plays a key role in the integrity of the endothelial tubule networks at the initial stages of vasculogenesis. Appears to act primarily by inhibiting RhoA-associated kinase (ROCK) activation and thus regulating Rhoa (Q9QUI0) signaling however distinct patterns of interacting proteins for each CCM protein has been observed.

Properties: Ccm2 appears to act as the central hub in the formation of CCM complex.

Gene Ontology: regulation of angiogenesis (GO:0045765); endothelium development (GO:0003158)

Components:
1. Krit1 (Krev interaction trapped protein 1, UniProt Q6S5J6)
2. Ccm2 (Cerebral cavernous malformations protein 2 homolog, UniProt Q8K2Y9), 1 copy
3. Pdcd10 (Programmed cell death protein 10, UniProt Q8VE70), 2 copies

Evidence: biological system reconstruction evidence based on orthology evidence used in manual assertion (ECO:0005544)
References: PMID 25825518